Pathway figure: Lighting the way to host-directed immunotherapeutics
Paper: Lighting the way to host-directed immunotherapeutics. Sarah van Tol, et al. Cell Chem Biol. 2022 Jul 21;29(7):1067-1070. PMC9548442, F1
Candidate Homo sapiens genes, from OCR of the figure and alias matching: AXL, GAS6, TRAF3, TBK1, IRF3, IRF7, IFNB1, IFNAR1, STAT1, IFNAR2, JAK1, IRF9, STAT2, TYK2

Caption: The innate antiviral type I IFN response and interactions with the AXL receptorInfection with SARS-CoV-2, and other RNA viruses, results in viral RNA (vRNA) in the cytoplasm or endosomes that triggers the activation of RLRs and TLRs, respectively. Downstream of vRNA-RLR interactions, RLRs interact with MAVS at mitochondrial membranes to facilitate the assembly of a signalosome where TBK1 and IKKε are recruited. TLR signaling activates TNF receptor-associated factor (TRAF)3 for downstream activation of TBK1/IKKε. These kinases then phosphorylate IRFs 3 and 7, which translocate to the nuclear to induce the expression of IFN-I. IFN-I signals through the IFNAR1 to simulate the phosphorylation of STAT1 and STAT2, resulting in the formation of ISGF3, which translocates to the nucleus to bind ISRE-containing promoters and facilitate the expression of ISGs. Gas6 is AXL’s natural ligand and activates AXL signaling that negatively regulates the IFN-I pathway. AXL is able to interact with IFNAR1, and this interaction results in the preferential formation of STAT1 homodimers. STAT1 activation then leads to the induction of SOCS 1 and 3, which inhibit TRAF3 and JAK1, resulting in reduced activation of IFN-I induction and signaling pathways. Gilteritinib is a small molecule that inhibits AXL’s tyrosine kinase activity allowing for enhanced IFN-I induction following SARS-CoV-2 infection.
